Organism: Mammalia
Source: CORUM 5.0

Subunits:
- ADRB2
- GNAS
- GNG2
- Gnb1

Complex: Beta-2 adrenergic receptor-Gs complex